MNXR196837: 12(S)-HPETE hydroxymutase

Reaction: 8-hydroxy-(11S,12S)-epoxy-(5Z,9E,14Z)-eicosatrienoate (MNXM1364260) = (12S)-hydroperoxy-(5Z,8Z,10E,14Z)-eicosatetraenoate (MNXM1368929)
Mass and charge balanced.
EC numbers: 5.4.4.7 (hydroperoxy icosatetraenoate isomerase)

The same reaction in each source database:
- KEGG R07039 (12(S)-HPETE hydroxymutase): 12(S)-HPETE <=> Hepoxilin A3
- ModelSEED rxn39786 (12-HPETE hydroxymutase): 12(S)-HPETE = (5Z,9E,14Z)-(11S,12S)-11,12-Epoxy-8-hydroxyeicosa-5,9,14-trienoic acid
